Pathway: glycine biosynthesis
Organism: Salmonella paratyphi C (strain RKS4594)

Class: Amino-acid biosynthesis

Sub-pathway: glycine from L-serine
Step 1 of 1: Serine hydroxymethyltransferase, gene glyA (SPC_1096), UniProt C0PYJ5, EC 2.1.2.1
  (6R)-5,10-methylene-5,6,7,8-tetrahydrofolate + glycine + H2O = (6S)-5,6,7,8-tetrahydrofolate + L-serine [RHEA:15481]
  Cofactors: pyridoxal 5'-phosphate
  Location: Cytoplasm
  Evidence for the pathway: by sequence model
